Olfr1129 (MGI:MGI:3030963)
Organism: Mus musculus
Type: Gene Ontology causal activity model

Annotated activities:
- Or10ag59 acts causally upstream of or within sensory perception of smell [sequence alignment: PMID 14611657]
- Or10ag59 acts causally upstream of or within G protein-coupled receptor signaling pathway [sequence alignment: PMID 14611657]
- Or10ag59 has olfactory receptor activity [sequence alignment: PMID 14611657]
Other statements:
- Or10ag59 (located in membrane) [sequence alignment: PMID 14611657]